AKT1 (part 2 of 2)
Organism: Homo sapiens
Identifier: P31749
Protein name: RAC-alpha serine/threonine-protein kinase

Regulation collected from pathway and interaction resources:
- PRKDC+XRCC6 complex activates AKT1 [SPIKE; PMID 15678105, 18505846]
- RET (Proto-oncogene tyrosine-protein kinase receptor Ret) activates AKT1 [HPRD, Kinexus, PhosphoSite, SIGNOR, iPTMnet; PMID 12600984, 15994200]
- RHOA (Transforming protein RhoA) inhibits AKT1 [NCI-PID, Wang; PMID 11748077, 15884057]
- TBK1 (Serine/threonine-protein kinase TBK1) activates AKT1 [HPRD, InnateDB, PhosphoSite, SIGNOR, iPTMnet, phosphoELM; PMID 21106850, 21329883]
- TCL1B (T-cell leukemia/lymphoma protein 1B) activates AKT1 [HINT, HPRD, SIGNOR; PMID 10983986, 11707444]
- TRAF6 (TNF receptor-associated factor 6) activates AKT1 [BioGRID, SPIKE, Wang; PMID 34938598, 19713527]
- ACP1 (Low molecular weight phosphotyrosine protein phosphatase) inhibits AKT1 [DEPOD, SIGNOR; PMID 17353188]
- ARHGAP32 (Rho GTPase-activating protein 32) inhibits AKT1 [Adhesome, Cui2007, Wang; PMID 12446789]
- ARHGEF2 (Rho guanine nucleotide exchange factor 2) activates AKT1 [Adhesome, Cui2007, Wang; PMID 21513698]
- ARHGEF6 (Rho guanine nucleotide exchange factor 6) activates AKT1 [Adhesome, Cui2007, Wang; PMID 15306850]
- ARHGEF7 (Rho guanine nucleotide exchange factor 7) activates AKT1 [Adhesome, Cui2007, Wang; PMID 15306850]
- CAMKK2 (Calcium/calmodulin-dependent protein kinase kinase 2) activates AKT1 [CA1, Cui2007, Wang; PMID 9859994]
- CASP3 complex inhibits AKT1 [SIGNOR; PMID 10579725]
- CCNA2+CDK2 complex activates AKT1 [SIGNOR; PMID 24670654]
- CDC37+HSP90AA1 complex activates AKT1 [SPIKE; PMID 15661534]
- CDK2 (Cyclin-dependent kinase 2) acts on AKT1 [PhosphoSite, SIGNOR; PMID 24670654]
- EDN1 (Endothelin-1) activates AKT1 [REACH, Wang; PMID 17597616]
- ERBB2 (Receptor tyrosine-protein kinase erbB-2) inhibits AKT1 [ACSN, Wang; PMID 17496910]
- FGF2 (Fibroblast growth factor 2) activates AKT1 [Sparser, Wang; PMID 21830216]
- FLNA (Filamin-A) activates AKT1 [Adhesome; PMID 15461588]
- HSPB2 (Heat shock protein beta-2) activates AKT1 [SPIKE; PMID 18266962]
- HSPB6 (Heat shock protein beta-6) activates AKT1 [SPIKE; PMID 18948619]
- ID1 (DNA-binding protein inhibitor ID-1) activates AKT1 [SIGNOR; PMID 26084673]
- IL2 (Interleukin-2) activates AKT1 [NCI-PID, Wang; PMID 15843522]
- INPP4B (Inositol polyphosphate 4-phosphatase type II) inhibits AKT1 [SIGNOR; PMID 24070612]
- INSR (Insulin receptor) activates AKT1 [REACH, Wang; PMID 29432553]
- KITLG (Kit ligand) activates AKT1 [BEL-Large-Corpus, Wang; PMID 12356726]
- MAPK1 (Mitogen-activated protein kinase 1) acts on AKT1 [REACH, iPTMnet; PMID 30908701]
- MAPK4 (Mitogen-activated protein kinase 4) activates AKT1 [PhosphoSite, SIGNOR; PMID 30688659]
- MAPK8 (Mitogen-activated protein kinase 8) activates AKT1 [SIGNOR; PMID 16306447]
- MERTK (Tyrosine-protein kinase Mer) acts on AKT1 [PhosphoSite, REACH; PMID 34419139]
- MUL1 (Mitochondrial ubiquitin ligase activator of NFKB 1) inhibits AKT1 [SIGNOR; PMID 22410793]
- PDPK2P (Putative 3-phosphoinositide-dependent protein kinase 2) activates AKT1 [SIGNOR; PMID 15505410]
- PIAS1 (E3 SUMO-protein ligase PIAS1) activates AKT1 [SIGNOR; PMID 23884910]
- PIK3C3 (Phosphatidylinositol 3-kinase catalytic subunit type 3) activates AKT1 [SIGNOR; PMID 10698680]
- PIK3CA+PIK3R1 complex activates AKT1 [SIGNOR; PMID 15829723]
- PLAC8 (Placenta-specific gene 8 protein) activates AKT1 [SPIKE; PMID 16170375]
- PPA1 (Inorganic pyrophosphatase) activates (majority of sources) or inhibits AKT1 [SPIKE; PMID 18948619]
- PPP1CC (Serine/threonine-protein phosphatase PP1-gamma catalytic subunit) inhibits AKT1 [DEPOD, SIGNOR; PMID 14633703]
- PPP2CA+PPP2R1A+PPP2R2A complex inhibits AKT1 [SIGNOR; PMID 18042541]
- PRKCB (Protein kinase C beta type) acts on AKT1 [HINT, HPRD, PhosphoSite, iPTMnet, phosphoELM; PMID 19605547]
- PTPRF (Receptor-type tyrosine-protein phosphatase F) inhibits AKT1 [SIGNOR; PMID 15896785]
- RARB (Retinoic acid receptor beta) activates AKT1 [NCI-PID, Wang; PMID 15608670]
- RARG (Retinoic acid receptor gamma) activates AKT1 [NCI-PID, Wang; PMID 15608670]
- RASGRP3 (Ras guanyl-releasing protein 3) activates AKT1 [CA1; PMID 14707121]
- RBP1 (Retinol-binding protein 1) inhibits AKT1 [NCI-PID, Wang; PMID 15608670]
- RHEBL1 (GTPase RhebL1) acts on AKT1 [HPRD, HPRD-phos, PhosphoSite, iPTMnet, phosphoELM; PMID 16098514]
- SENP1 (Sentrin-specific protease 1) inhibits AKT1 [SIGNOR; PMID 23884910]
- SIRT1 (NAD-dependent protein deacetylase sirtuin-1) activates AKT1 [IntAct, SIGNOR; PMID 21775285]
- TNF (Tumor necrosis factor) activates AKT1 [REACH, Wang; PMID 15026145]
- TRIM13 (E3 ubiquitin-protein ligase TRIM13) inhibits AKT1 [SIGNOR; PMID 21333377]
- TTC3 (E3 ubiquitin-protein ligase TTC3) inhibits AKT1 [IntAct, SIGNOR; PMID 20059950]
- Signalling regulators without a cited paper, each acts on AKT1: AXL, CDK1, TYRO3 [PhosphoSite]; IKBKE [PhosphoSite, iPTMnet]; PBK [iPTMnet]; PIKFYVE [HPRD, PhosphoSite, iPTMnet, phosphoELM]; PRKD1 [HPRD, PhosphoSite, Wang, iPTMnet, phosphoELM]
- Signalling regulators without a cited paper, each activates AKT1: CAV1, CBLB, CD19, CD40, CD40LG, DAB1, EDNRA, EIF4E, FASLG, GAB1, GNAI1, GNAI2, GNAI3, GNAO1, GNAZ, GRB14, GRB2, IL2RA, IL2RB, IL2RG, IRS2, ITGA6, ITGB4, JAK1, JAK3, LAMA1, LAMA2, LAMA3, LAMA4, LAMA5, LAMB1, LAMB2, LAMB3, LAMB4, LAMC1, LAMC2, LAMC3, LCK, LGI1, PDGFB, PDGFD, PDGFRB, PELP1, PHGDH, PIK3AP1, PIK3CB, PIK3CD, PIK3CG, PIK3R2, PIK3R3, PIK3R5, PTPN11, S1PR3, SHC1, SHC2, SHC3, SOS1, STRN, TGFB1 [Wang]; DOCK1, IGF1R, INPP5A, RASA1, RASGRF1, TIAM1, VAV1, VAV2 [Cui2007, Wang]; FGR, GNA12, NCOA2, URI1 [KEGG]
- Signalling regulators without a cited paper, each inhibits AKT1: INPPL1, LIMS1, PARVA, TNS2 [Wang]; RALBP1 [Cui2007, Wang]
- Signalling regulators without a cited paper, each activates (majority of sources) or inhibits AKT1: KDR [Cui2007, Wang]
- NFKB1 complex represses transcription of AKT1 [ExTRI, TRRUST; PMID 10359702, 10464245, 11799112, 14701753, 15277220, 15317858, 15683737, 16280327, 16818641, 18031796, 18515365, 18519641, 18942118, 19284764, 19763735, 21702012, 22740037, 24113181]
- NFKB1+NFKB2 complex represses transcription of AKT1 [ExTRI, TRRUST; PMID 10359702, 10464245, 11799112, 14701753, 15277220, 15317858, 15683737, 16280327, 16818641, 18031796, 18515365, 18519641, 18942118, 19284764, 19763735, 21702012, 22740037, 24113181]
- NFKB1+REL complex represses transcription of AKT1 [ExTRI, TRRUST; PMID 10359702, 10464245, 11799112, 14701753, 15277220, 15317858, 15683737, 16280327, 16818641, 18031796, 18515365, 18519641, 18942118, 19284764, 19763735, 21702012, 22740037, 24113181]
- NFKB1+RELA complex represses transcription of AKT1 [ExTRI, TRRUST; PMID 10359702, 10464245, 11799112, 14701753, 15277220, 15317858, 15683737, 16280327, 16818641, 18031796, 18515365, 18519641, 18942118, 19284764, 19763735, 21702012, 22740037, 24113181]
- NFKB1+RELB complex represses transcription of AKT1 [ExTRI, TRRUST; PMID 10359702, 10464245, 11799112, 14701753, 15277220, 15317858, 15683737, 16280327, 16818641, 18031796, 18515365, 18519641, 18942118, 19284764, 19763735, 21702012, 22740037, 24113181]
- NFKB2 complex represses transcription of AKT1 [ExTRI, TRRUST; PMID 10359702, 10464245, 11799112, 14701753, 15277220, 15317858, 15683737, 16280327, 16818641, 18031796, 18515365, 18519641, 18942118, 19284764, 19763735, 21702012, 22740037, 24113181]
- NFKB2+REL complex represses transcription of AKT1 [ExTRI, TRRUST; PMID 10359702, 10464245, 11799112, 14701753, 15277220, 15317858, 15683737, 16280327, 16818641, 18031796, 18515365, 18519641, 18942118, 19284764, 19763735, 21702012, 22740037, 24113181]
- NFKB2+RELA complex represses transcription of AKT1 [ExTRI, TRRUST; PMID 10359702, 10464245, 11799112, 14701753, 15277220, 15317858, 15683737, 16280327, 16818641, 18031796, 18515365, 18519641, 18942118, 19284764, 19763735, 21702012, 22740037, 24113181]
- NFKB2+RELB complex represses transcription of AKT1 [ExTRI, TRRUST; PMID 10359702, 10464245, 11799112, 14701753, 15277220, 15317858, 15683737, 16280327, 16818641, 18031796, 18515365, 18519641, 18942118, 19284764, 19763735, 21702012, 22740037, 24113181]
- REL complex represses transcription of AKT1 [ExTRI, TRRUST; PMID 10359702, 10464245, 11799112, 14701753, 15277220, 15317858, 15683737, 16280327, 16818641, 18031796, 18515365, 18519641, 18942118, 19284764, 19763735, 21702012, 22740037, 24113181]
- RELA complex represses transcription of AKT1 [ExTRI, TRRUST; PMID 10359702, 10464245, 11799112, 14701753, 15277220, 15317858, 15683737, 16280327, 16818641, 18031796, 18515365, 18519641, 18942118, 19284764, 19763735, 21702012, 22740037, 24113181]
- RELA+RELB complex represses transcription of AKT1 [ExTRI, TRRUST; PMID 10359702, 10464245, 11799112, 14701753, 15277220, 15317858, 15683737, 16280327, 16818641, 18031796, 18515365, 18519641, 18942118, 19284764, 19763735, 21702012, 22740037, 24113181]
- RELB complex represses transcription of AKT1 [ExTRI, TRRUST; PMID 10359702, 10464245, 11799112, 14701753, 15277220, 15317858, 15683737, 16280327, 16818641, 18031796, 18515365, 18519641, 18942118, 19284764, 19763735, 21702012, 22740037, 24113181]
- REL+RELA complex represses transcription of AKT1 [ExTRI, TRRUST; PMID 10359702, 10464245, 11799112, 14701753, 15277220, 15317858, 15683737, 16280327, 16818641, 18031796, 18515365, 18519641, 18942118, 19284764, 19763735, 21702012, 22740037, 24113181]
- REL+RELB complex represses transcription of AKT1 [ExTRI, TRRUST; PMID 10359702, 10464245, 11799112, 14701753, 15277220, 15317858, 15683737, 16280327, 16818641, 18031796, 18515365, 18519641, 18942118, 19284764, 19763735, 21702012, 22740037, 24113181]
- AR (Androgen receptor) activates (majority of sources) or inhibits AKT1 [ExTRI, RegNetwork, TRED, TRRUST, DoRothEA confidence A; PMID 11278645, 12063252, 12621049, 17896924, 18687691, 20589722, 22740037, 22970326]
- ESR1 (Estrogen receptor) induces transcription of AKT1 [ExTRI, PAZAR, RegNetwork, TRED, DoRothEA confidence A; PMID 11029009, 15496458, 15569929, 18450422, 20664923]
- STAT3 (Signal transducer and activator of transcription 3) induces transcription of AKT1 [ARACNe-GTEx, ExTRI, GEREDB, NTNU.Curated, TRRUST, DoRothEA confidence D; PMID 16007214, 16174774, 19911006, 20589831]
- RELA (Transcription factor p65) represses transcription of AKT1 [ARACNe-GTEx, ExTRI, RegNetwork, TRED, TRRUST, DoRothEA confidence A; PMID 18031796, 20186924, 20649564]
- TP53 (Cellular tumor antigen p53) represses transcription of AKT1 [ExTRI, RegNetwork, TRED, TRRUST, DoRothEA confidence A; PMID 12485897, 18661553, 19763735]
- POU5F1 (POU domain, class 5, transcription factor 1) activates (majority of sources) or inhibits AKT1 [ExTRI, GEREDB, NTNU.Curated, SIGNOR; PMID 20683952, 23041284]
- RUNX3 (Runt-related transcription factor 3) represses transcription of AKT1 [ExTRI, NTNU.Curated; PMID 22231444, 24042352]
- TCF7L2 (Transcription factor 7-like 2) induces transcription of AKT1 [NTNU.Curated, TFactS, DoRothEA confidence D; PMID 15888491, 21720709]
- APC (Adenomatous polyposis coli protein) represses transcription of AKT1 [TRRUST; PMID 15888491]
- CREB1 (Cyclic AMP-responsive element-binding protein 1) induces transcription of AKT1 [ExTRI, NTNU.Curated; PMID 17152074]
- CTCF (Transcriptional repressor CTCF) represses transcription of AKT1 [ORegAnno, PAZAR, DoRothEA confidence A; PMID 22951020]
- CTNNB1 (Catenin beta-1) induces transcription of AKT1 [TFactS; PMID 15888491]
- GLI1 (Transcription activator GLI1) induces transcription of AKT1 [ExTRI, NTNU.Curated, TRRUST, DoRothEA confidence D; PMID 23580656]
- NFKB1 (Nuclear factor NF-kappa-B p105 subunit) represses transcription of AKT1 [RegNetwork, TRED, TRRUST, DoRothEA confidence A; PMID 18031796]
- hsa-miR-21 targets the mRNA of AKT1 [ncRDeathDB; PMID 23077620, 24535223, 25108037]
- hsa-miR-21* targets the mRNA of AKT1 [ncRDeathDB; PMID 23077620, 24535223, 25108037]
- hsa-miR-375-3p targets the mRNA of AKT1 [ncRDeathDB; PMID 20215506, 24481267, 25184138]
- hsa-miR-451a targets the mRNA of AKT1 [miRTarBase, ncRDeathDB; PMID 20816946, 23053883, 23886157]
- hsa-miR-451b targets the mRNA of AKT1 [ncRDeathDB; PMID 20816946, 23053883, 23886157]
- hsa-miR-19a targets the mRNA of AKT1 [miRTarBase; PMID 25400827, 25914465]
- hsa-miR-218 targets the mRNA of AKT1 [ncRDeathDB; PMID 21795477, 24706111]
- hsa-miR-218-1-3p targets the mRNA of AKT1 [ncRDeathDB; PMID 21795477, 24706111]
- hsa-miR-218-2-3p targets the mRNA of AKT1 [ncRDeathDB; PMID 21795477, 24706111]
- hsa-miR-302b targets the mRNA of AKT1 [miRTarBase, ncRDeathDB; PMID 23185040, 23845851]
- hsa-miR-494-3p targets the mRNA of AKT1 [ncRDeathDB; PMID 22042971, 25662849]
- hsa-miR-99a targets the mRNA of AKT1 [miRTarBase; PMID 25187230, 27158364]
- hsa-miR-100 targets the mRNA of AKT1 [miRTarBase; PMID 23724047]
- hsa-miR-105 targets the mRNA of AKT1 [miRTarBase; PMID 25280563]
- hsa-miR-122* targets the mRNA of AKT1 [ncRDeathDB; PMID 22235305]
- hsa-miR-122a;hsa-miR-122 targets the mRNA of AKT1 [ncRDeathDB; PMID 22235305]
- hsa-miR-125b targets the mRNA of AKT1 [miRTarBase; PMID 18649363]
- hsa-miR-126 targets the mRNA of AKT1 [miRTarBase; PMID 26659078]
- hsa-miR-132 targets the mRNA of AKT1 [ncRDeathDB; PMID 25676267]
- hsa-miR-132* targets the mRNA of AKT1 [ncRDeathDB; PMID 25676267]
- hsa-miR-133b targets the mRNA of AKT1 [miRTarBase; PMID 25414595]
- hsa-miR-135a targets the mRNA of AKT1 [ncRDeathDB; PMID 25414595]
- hsa-miR-135a-3p targets the mRNA of AKT1 [ncRDeathDB; PMID 25414595]
- hsa-miR-142-3p targets the mRNA of AKT1 [miRTarBase; PMID 35194440]
- hsa-miR-143 targets the mRNA of AKT1 [miRTarBase; PMID 23104321]
- hsa-miR-144* targets the mRNA of AKT1 [ncRDeathDB; PMID 25060662]
- hsa-miR-144-3p targets the mRNA of AKT1 [ncRDeathDB; PMID 25060662]
- hsa-miR-149* targets the mRNA of AKT1 [miRDeathDB, miRTarBase, ncRDeathDB; PMID 20623644]
- hsa-miR-153-3p targets the mRNA of AKT1 [ncRDeathDB; PMID 25066607]
- hsa-miR-153-5p targets the mRNA of AKT1 [ncRDeathDB; PMID 25066607]
- hsa-miR-182* targets the mRNA of AKT1 [ncRDeathDB; PMID 25530976]
- hsa-miR-182-5p targets the mRNA of AKT1 [ncRDeathDB; PMID 25530976]
- hsa-miR-184 targets the mRNA of AKT1 [miRTarBase; PMID 27666871]
- hsa-miR-185 targets the mRNA of AKT1 [miRecords; PMID 19688090]
- hsa-miR-222-3p targets the mRNA of AKT1 [ncRDeathDB; PMID 25096647]
- hsa-miR-222-5p targets the mRNA of AKT1 [ncRDeathDB; PMID 25096647]
- hsa-miR-223-3p targets the mRNA of AKT1 [ncRDeathDB; PMID 23208072]
- hsa-miR-223-5p targets the mRNA of AKT1 [ncRDeathDB; PMID 23208072]
- hsa-miR-23b-3p targets the mRNA of AKT1 [ncRDeathDB; PMID 23074286]
- hsa-miR-23b-5p targets the mRNA of AKT1 [ncRDeathDB; PMID 23074286]
- hsa-miR-302a-3p targets the mRNA of AKT1 [miRTarBase; PMID 23185040]
- hsa-miR-302b-5p targets the mRNA of AKT1 [ncRDeathDB; PMID 23845851]
- hsa-miR-302c-3p targets the mRNA of AKT1 [miRTarBase; PMID 23185040]
- hsa-miR-302d targets the mRNA of AKT1 [miRTarBase; PMID 23185040]
- hsa-miR-34b-3p targets the mRNA of AKT1 [ncRDeathDB; PMID 23147995]
- hsa-miR-34b;hsa-miR-34b* targets the mRNA of AKT1 [ncRDeathDB; PMID 23147995]
- hsa-miR-378a-3p targets the mRNA of AKT1 [ncRDeathDB; PMID 25427715]
- hsa-miR-409-3p targets the mRNA of AKT1 [ncRDeathDB; PMID 25278243]
- hsa-miR-410-3p targets the mRNA of AKT1 [ncRDeathDB; PMID 25385479]
- hsa-miR-410-5p targets the mRNA of AKT1 [ncRDeathDB; PMID 25385479]
- hsa-miR-429 targets the mRNA of AKT1 [miRTarBase; PMID 31814979]
- hsa-miR-449 targets the mRNA of AKT1 [ncRDeathDB; PMID 25487955]
- hsa-miR-486 targets the mRNA of AKT1 [ncRDeathDB; PMID 25515961]
- hsa-miR-494-5p targets the mRNA of AKT1 [ncRDeathDB; PMID 22042971]
- hsa-miR-495-3p targets the mRNA of AKT1 [miRTarBase; PMID 27323412]
- hsa-miR-497 targets the mRNA of AKT1 [ncRDeathDB; PMID 24667580]
- hsa-miR-497-3p targets the mRNA of AKT1 [ncRDeathDB; PMID 24667580]
- hsa-miR-503 targets the mRNA of AKT1 [ncRDeathDB; PMID 24378652]
- hsa-miR-503-3p targets the mRNA of AKT1 [ncRDeathDB; PMID 24378652]
- hsa-miR-542-3p targets the mRNA of AKT1 [miRTarBase; PMID 26286747]
- hsa-miR-6089 targets the mRNA of AKT1 [miRTarBase; PMID 33028811]
- hsa-miR-637 targets the mRNA of AKT1 [miRTarBase; PMID 25597410]
- hsa-miR-638 targets the mRNA of AKT1 [ncRDeathDB; PMID 21303527]
- hsa-miR-7-1* targets the mRNA of AKT1 [ncRDeathDB; PMID 24157932]
- hsa-miR-708 targets the mRNA of AKT1 [miRTarBase, ncRDeathDB; PMID 23754151]
- hsa-miR-708* targets the mRNA of AKT1 [ncRDeathDB; PMID 23754151]
- hsa-miR-885-3p targets the mRNA of AKT1 [miRDeathDB, ncRDeathDB; PMID 22071691]
- 11314340 inhibits AKT1 [SIGNOR; PMID 22037378]
- Small molecules without a cited paper, each acts on AKT1: 104741, 25227436, 42611257, 44462760, 60700, 6442177 [CancerDrugsDB]
- HOTAIR acts on AKT1 [ncRDeathDB; PMID 25613518]
- Deacetylation at Lys14 by SIRT1 [SIGNOR; PMID 21775285]
- Phosphorylation at Thr34 by PRKCZ [KEA; PMID 14560023]
- Phosphorylation at Thr72 by AKT1 [KEA, PhosphoSite, SIGNOR; PMID 16549426]
- Phosphorylation at Ser129 by CSNK2A1 [HPRD, KEA, PhosphoNetworks, PhosphoSite, SIGNOR, Sparser, phosphoELM; PMID 12149249, 15818404, 21735093, 28451126, 29732088]
- Phosphorylation at Tyr176 by TNK2 [SIGNOR, dbPTM; PMID 20333297]
- Phosphorylation at Ser246 by AKT1 [KEA, PhosphoSite, SIGNOR; PMID 16549426]
- Desumoylation at Lys276 by SENP1 [SIGNOR; PMID 23884910]
- Sumoylation at Lys276 by PIAS1 [SIGNOR; PMID 23884910]
- Ubiquitination at Lys284 by MUL1 [SIGNOR; PMID 22410793]
- Dephosphorylation at Thr308 by PPP2CA [HPRD, SIGNOR; PMID 12637511, 15367694, 18042541, 18160256]; PPP2R1A [HPRD, SIGNOR; PMID 12637511, 15367694, 18042541, 18160256]; PPP2R2A [HPRD, SIGNOR; PMID 12637511, 15367694, 18042541, 18160256]; PPP2R5B [SIGNOR; PMID 16495456]
- Phosphorylation at Thr308 by PDPK1 [HPRD, KEA, NCI-PID, PhosphoSite, REACH, RLIMS-P, SIGNOR, Sparser, dbPTM, phosphoELM; PMID 10226025, 9368760, 10833263, 11278835, 11445557, 12149249, 14500673, 9868760, 10570282, 10601311, 10679787, 11134526, 11136732, 11241670, 11369519, 11384738, 11809791, 12167717, 12242303, 12538620, 12750173, 12808134, 14666721, 15550174, 15718470, 16033886, 16787925, 16798838, 18596232, 19401591, 19844585, 19951971, 20041157, 20153221, 20161206, 20163786, 20361045, 21798082, 22272775, 24169049, 24950409, 25582703, 26937223, 29562639, 30930055, 32075106, 33544134, 33815613, 34419139, 35013342, 7637810, 9094314, 18456494, 20333297, 20481595, 8978681, 9512493]; PDK1 [HPRD, KEA, PhosphoSite, RLIMS-P, Sparser, phosphoELM; PMID 11278835, 10226025, 10833263, 11087733, 11445557, 12149249, 12682057, 14500673, 15364915, 15718470, 15743829, 9368760, 9868760, 11825911, 19897009, 24012393]; CAMKK1 [HPRD, KEA, PhosphoSite, SIGNOR, phosphoELM; PMID 10226025, 10833263, 11278835, 11445557, 12149249, 14500673, 9368760, 9868760]; PPP2CA [KEA, SIGNOR; PMID 15743829, 15367694, 18042541, 18160256]; MAPK4 [PhosphoSite, SIGNOR; PMID 30688659]; PPP2R5B [SIGNOR; PMID 16495456]; PIK3CA [NCI-PID, PhosphoSite; PMID 16787925]; TBK1 [HPRD, PhosphoSite, phosphoELM]; CDK1 [PhosphoSite]; PRKD1 [HPRD, PhosphoSite, phosphoELM]; IKBKE [PhosphoSite]; TYRO3 [PhosphoSite]; MERTK [PhosphoSite]; CAMKK2 [PhosphoSite]; PRKCA [HPRD, PhosphoSite, phosphoELM]; PRKCB [HPRD, PhosphoSite, phosphoELM]; AXL [PhosphoSite]
- Phosphorylation at Thr312 by GSK3A [PhosphoSite, SIGNOR; PMID 23142783]
- Phosphorylation at Tyr315 by SRC [HPRD, KEA, PhosphoSite, SIGNOR; PMID 11445557, 12600984]; PTK6 [HPRD, PhosphoSite, SIGNOR; PMID 15994200, 20606012]; RET [HPRD, KEA, PhosphoSite, SIGNOR; PMID 12600984, 15994200]
- Phosphorylation at Tyr326 by SRC [HPRD, KEA, PhosphoSite, SIGNOR; PMID 11445557]; PTK6 [HPRD, PhosphoSite, SIGNOR; PMID 20606012]
- Dephosphorylation at Thr450 by PPP2CA [SIGNOR; PMID 11839802]; PPP1CB [SIGNOR; PMID 20186153]; PPP1CA [SIGNOR; PMID 20186153]
- Phosphorylation at Thr450 by MTOR [HPRD, PhosphoSite, SIGNOR, phosphoELM; PMID 18566586]; PPP2CA [SIGNOR; PMID 11839802]; PPP1CB [SIGNOR; PMID 20186153]; EEF1A1 [HPRD, PhosphoSite, SIGNOR, phosphoELM; PMID 18566586]; DEPTOR [HPRD, PhosphoSite, SIGNOR, phosphoELM; PMID 18566586]; RICTOR [HPRD, PhosphoSite, SIGNOR, phosphoELM; PMID 18566586]; PRR5 [HPRD, PhosphoSite, SIGNOR, phosphoELM; PMID 18566586]; MLST8 [HPRD, PhosphoSite, SIGNOR, phosphoELM; PMID 18566586]; MAPK8 [SIGNOR; PMID 16306447]; PPP1CA [SIGNOR; PMID 20186153]
- Cleavage at Asp462 by CASP3 [HPRD; PMID 12124386]
- Dephosphorylation at Ser473 by PPP2CA [HPRD, SIGNOR; PMID 12637511, 15367694, 18160256]; PHLPP2 [DEPOD, SIGNOR; PMID 17386267, 19261608, 15808505]; PHLPP1 [DEPOD, SIGNOR; PMID 15808505, 19261608]; ACP1 [SIGNOR; PMID 17353188]; PPP1CB [DEPOD, SIGNOR; PMID 14633703]; PTPA [SIGNOR; PMID 21159657]; PTPRF [SIGNOR; PMID 15896785]; PPP1CC [DEPOD, SIGNOR; PMID 14633703]; PPP1CA [DEPOD, SIGNOR; PMID 14633703]
- Phosphorylation at Ser473 by MTOR [HPRD, KEA, PhosphoSite, REACH, SIGNOR, Sparser, dbPTM, phosphoELM; PMID 15364915, 15899889, 16221682, 15718470, 19844585, 20489726, 21157483, 21592956, 22272775, 23006971, 23160140, 30205513, 33614606, 14761976, 15047712, 17013611, 20333297, 8978681, 9736715]; PDPK1 [HPRD, KEA, NCI-PID, PhosphoSite, REACH, SIGNOR, Sparser, phosphoELM; PMID 10226025, 11278835, 11313365, 11445557, 12149249, 12176337, 14500673, 9736715, 11241670, 11369519, 11809791, 12538620, 14666721, 16787925, 22272775, 31988283, 34419139, 9094314]; ILK [BEL-Large-Corpus, HPRD, KEA, NCI-PID, PhosphoSite, REACH, RLIMS-P, SIGNOR, phosphoELM; PMID 9736715, 10226025, 11278835, 11313365, 11445557, 12149249, 12176337, 14500673, 15899889, 15212693, 18772455, 19460343, 29152644]; PDK1 [HPRD, KEA, PhosphoSite, phosphoELM; PMID 11278835, 10226025, 11313365, 11445557, 12149249, 12176337, 14500673, 15899889, 9736715]; PRKDC [HPRD, NCI-PID, PhosphoSite, REACH, RLIMS-P, SIGNOR, Sparser, phosphoELM; PMID 15262962, 18439899, 20013032, 28209968, 28450160, 28515473, 29562639, 30065170]; PDK2 [REACH, SIGNOR, Sparser; PMID 10226025, 11369519, 19951971, 21998731, 23006971, 24931005, 29562639]; EEF1A1 [REACH, SIGNOR, Sparser; PMID 15718470, 19844585, 21157483, 21592956, 22272775, 31931659, 33633735]; DEPTOR [REACH, SIGNOR, Sparser; PMID 15718470, 19844585, 21157483, 21592956, 22272775, 31931659, 33633735]; RICTOR [REACH, SIGNOR, Sparser; PMID 15718470, 19844585, 21157483, 21592956, 22272775, 31931659, 33633735]; PRR5 [REACH, SIGNOR, Sparser; PMID 15718470, 19844585, 21157483, 21592956, 22272775, 31931659, 33633735]; MLST8 [REACH, SIGNOR, Sparser; PMID 15718470, 19844585, 21157483, 21592956, 22272775, 31931659, 33633735]; PHLPP1 [KEA, REACH, Reactome, SIGNOR; PMID 15899889, 15808505, 19261608, 20576936]; PHLPP2 [KEA, Reactome, SIGNOR; PMID 15899889, 15808505, 19261608]; PPP2CA [SIGNOR; PMID 15367694, 18160256]; LRRK2 [HPRD, PhosphoSite, REACH, RLIMS-P, SIGNOR, phosphoELM; PMID 21658387, 24916379]; PRKCA [HPRD, PhosphoSite, REACH, RLIMS-P, Sparser, phosphoELM; PMID 15157674, 24632809]; TBK1 [HPRD, PhosphoSite, SIGNOR, phosphoELM; PMID 21329883]; ACP1 [SIGNOR; PMID 17353188]; PPP1CB [SIGNOR; PMID 14633703]; PTPA [SIGNOR; PMID 21159657]; PTPRF [SIGNOR; PMID 15896785]; PPP1CC [SIGNOR; PMID 14633703]; PPP1CA [SIGNOR; PMID 14633703]; RHEBL1 [HPRD, KEA, PhosphoSite, phosphoELM; PMID 16098514]; MAPKAPK2 [HPRD, PhosphoSite, RLIMS-P, phosphoELM; PMID 8978681]; ATM [KEA; PMID 15899889]; PKN2 [KEA; PMID 15899889]; CDK1 [PhosphoSite]; PIKFYVE [HPRD, PhosphoSite, phosphoELM]; PRKD1 [HPRD, PhosphoSite, phosphoELM]; IKBKE [PhosphoSite]; PIK3R1 [PhosphoSite]; MERTK [PhosphoSite]; PRKCB [HPRD, PhosphoSite, phosphoELM]; AXL [PhosphoSite]
- Phosphorylation at Ser477 by DEPTOR [SIGNOR; PMID 24670654]; CDK2 [PhosphoSite, SIGNOR; PMID 24670654]
- Phosphorylation at Thr479 by DEPTOR [SIGNOR; PMID 24670654]; CDK2 [PhosphoSite, SIGNOR; PMID 24670654]
- Binding partners, no direction known: ARRB2 [HINT, IntAct; PMID 18191226, 19122674, 35512704]; ASXL1 [IntAct, Lit-BM-17; PMID 18624398, 35512704]; AXIN1 [NetPath, Wang; PMID 11278246]; CEP76 [HINT, HuRI, IntAct; PMID 27229929, 32296183, 35512704]; DVL1 [NetPath, SPIKE, Wang; PMID 16914735, 12533515]; DVL2 [SPIKE, Wang; PMID 12533515]; HSPA5 [BioGRID, Lit-BM-17; PMID 32164484, 16027165, 21445305]; IQGAP1 [Cui2007, Wang]; MAPK14 [BioGRID, HINT, Lit-BM-17; PMID 16982329, 11042204, 23397142]; NOTCH1 [BioGRID, HINT; PMID 18440314, 27229929]; PIN1 [ELM, LMPID; PMID 19448664]; SETDB1 [InnateDB, IntAct, Lit-BM-17, SPIKE; PMID 17577629, 35512704]; SMAD2 [HPRD, Lit-BM-17; PMID 16362038, 24412244]; SMAD4 [HPRD, Lit-BM-17; PMID 16362038, 23397142]; SYK [NetPath, SPIKE; PMID 19783684]; XAF1 [HINT, HuRI, IntAct; PMID 33961781, 32296183]

Intercellular roles and location: intracellular, plasma membrane
SIGNOR pathways: Adipogenesis; GPCR_CRC; Parkinson
NetPath pathways: Advanced glycation end-products (AGE/RAGE); Alpha6 Beta4 Integrin; Androgen receptor (AR); B cell receptor (BCR); Brain-derived neurotrophic factor (BDNF); Corticotropin-releasing hormone (CRH); Epidermal growth factor receptor (EGFR); Fibroblast growth factor-1 (FGF1); Follicle-stimulating hormone (FSH); Gastrin; Ghrelin; Hedgehog; Inhibitor of differentiation (ID); Interleukin-1 (IL-1); Interleukin-11 (IL-11); Interleukin-2 (IL-2); Interleukin-3 (IL-3); Interleukin-4 (IL-4); Interleukin-5 (IL-5); Interleukin-6 (IL-6); Interleukin-7 (IL-7); Interleukin-9 (IL-9); Kit Receptor; Leptin; Notch; Oncostatin-M (OSM); Prolactin; Receptor activator of nuclear factor kappa-B ligand (RANKL); T Cell Receptor (TCR); TNF-related weak inducer of apoptosis (TWEAK); Thymic stromal lymphopoietin (TSLP); Thyroid-stimulating hormone (TSH); Transforming growth factor beta (TGF-beta) receptor; Tumor necrosis factor (TNF) alpha; Wnt
SignaLink pathways: Hedgehog; Receptor tyrosine kinase; TGF; Toll-like receptor; WNT